# Vestigial
Organism: Homo sapiens
Source: UniProt family, family

Members (4):
1. VGLL1, VGLL2, VGLL3, VGLL4